Wnk4 (MGI:MGI:1917097)
Organism: Mus musculus
Type: Gene Ontology causal activity model

Annotated activities:
- Wnk4 acts causally upstream of or within chloride transport [direct assay: PMID 14769928]
- Wnk4 acts causally upstream of or within intracellular chloride ion homeostasis [author statement supported by traceable reference: PMID 14769928]
- Wnk4 acts causally upstream of or within intracellular protein localization [direct assay: PMID 12671053]
- Wnk4 acts causally upstream of or within negative regulation of pancreatic juice secretion [mutant phenotype: PMID 21317537]
Other statements:
- Wnk4 (located in cytoplasm (part of metanephros)) [direct assay: PMID 14769928]